MNXR205757: reaction in the MetaNetX namespace

Reaction: S-adenosyl-L-homocysteine (MNXM1102167) + 2-[3-carboxy-3-(methylammonio)propyl]-L-histidine (MNXM735139) = S-adenosyl-L-methionine (MNXM1363767) + 2-(3-amino-3-carboxypropyl)-L-histidine (MNXM3804)
Mass and charge balanced.

The same reaction in each source database:
- VMH HMR_9549: h + S-Adenosyl-L-homocysteine + Peptide-2-[3-Carboxy-3-(Methylammonio)Propyl]-L-Histidine => S-Adenosyl-L-methionine + Peptide-2-(3-Carboxy-3-Aminopropyl)-L-Histidine
